UDP-N-acetyl-alpha-D-glucosamine biosynthesis in Nocardia farcinica (strain IFM 10152)

Class: Nucleotide-sugar biosynthesis

Sub-pathway: N-acetyl-alpha-D-glucosamine 1-phosphate from alpha-D-glucosamine 6-phosphate (route II)
Step 2 of 2: Bifunctional protein GlmU, gene glmU (NFA_48780), UniProt Q5YQ11, EC 2.7.7.23, 2.3.1.157
  alpha-D-glucosamine 1-phosphate + acetyl-CoA = N-acetyl-alpha-D-glucosamine 1-phosphate + CoA + H(+) [RHEA:13725]
  N-acetyl-alpha-D-glucosamine 1-phosphate + UTP + H(+) = UDP-N-acetyl-alpha-D-glucosamine + diphosphate [RHEA:13509]
  Cofactors: Mg(2+)
  Location: Cytoplasm
  Evidence for the pathway: by sequence model

Sub-pathway: UDP-N-acetyl-alpha-D-glucosamine from N-acetyl-alpha-D-glucosamine 1-phosphate
Step 1 of 1: Bifunctional protein GlmU, gene glmU (NFA_48780), UniProt Q5YQ11, EC 2.7.7.23, 2.3.1.157
  alpha-D-glucosamine 1-phosphate + acetyl-CoA = N-acetyl-alpha-D-glucosamine 1-phosphate + CoA + H(+) [RHEA:13725]
  N-acetyl-alpha-D-glucosamine 1-phosphate + UTP + H(+) = UDP-N-acetyl-alpha-D-glucosamine + diphosphate [RHEA:13509]
  Cofactors: Mg(2+)
  Location: Cytoplasm
  Evidence for the pathway: by sequence model
